MNXR195288: aromatic-L-amino-acid decarboxylase

Reaction: holo-DDC (MNXM1137564) + L-dopa (MNXM279) = Enzyme-ligand complex (MNXM162296)
Not balanced or not checked.
Compounds:
- holo-DDC (MNXM1137564; sabiorkM:32405)
- L-dopa (MNXM279; chebi:57504), C9H11NO4, charge 0, SMILES [NH3+][C@@H](CC1=CC=C(O)C(O)=C1)C(=O)[O-]
- Enzyme-ligand complex (MNXM162296; sabiorkM:29030)
EC numbers: 4.1.1.28 (aromatic-L-amino-acid decarboxylase)

The same reaction in each source database:
- SABIO-RK 15928: L-Dopa + holo-DDC = Enzyme-ligand complex
